Operon: greA
Species: Escherichia coli K-12 MG1655
Database: RegulonDB 14.5
Location: 3328239-3328715, reverse strand
Promoter sequences: the transcription start is the capital letter

Genes in order:
1. greA (b3181): transcription elongation factor GreA

Transcription units:
- greA, from promoter greAp2 (sigma24), start -138 from greA, sequence ccctataaagtaaacgatgacccttcgggaacttcagggtaaaatgactatcaaaatgtgAattgtagctgacctgggact; ends at a mapped terminator. Weak evidence, PMID 16336047, 20008510.
- greA, from promoter greAp1 (sigma70), start -149 from greA, sequence acggcgcaacgccctataaagtaaacgatgacccttcgggaacttcagggtaaaatgactAtcaaaatgtgaattgtagct; ends at a mapped terminator. Weak evidence, PMID 16336047, 20008510.
